Organism: Homo sapiens
Source: HGNC, mainclass

Members (6):
ZBED1, ZBED2, ZBED3, ZBED4, ZBED5, ZBED6

Category: Zinc fingers BED-type